EC 2.7.1.105: 6-phosphofructo-2-kinase (BRENDA) (part 2 of 11)
Reaction: ATP + beta-D-fructose 6-phosphate = ADP + beta-D-fructose 2,6-bisphosphate

Protein (continued):
- PFKFB4 (Q16877) (gene/isozyme Pfkfb4); Homo sapiens [Chesney 2014, Strohecker 2015]
- PFKFB4 (Q16877) (isoform PFKFB4, bifunctional 6-phosphofructo-2-kinase/fructose-2,6-bisphosphatase, EC 2.7.1.105 and EC 3.1.3.46, respectively); Homo sapiens [Ros 2017]
- Q52MQ5, Q6PY95 (Q52MQ5: stock 427, bifunctional enzyme, 4 isozymes; Q6PY95: stock 427); Trypanosoma brucei [Chevalier 2005]
- Q75IQ9; Oryza sativa [Park 2007]

Reaction and mechanism:
- ATP + beta-D-fructose 6-phosphate = ADP + beta-D-fructose 2,6-bisphosphate (HBP1 and HBP2 both show a random order equilibrium bi bi mechanism, bifunctional enzyme comprises both 6-phosphofructo-2-kinase and fructose-2,6-bisphosphatase, EC 3.1.3.46, activities); Homo sapiens [Manes 2005]
- ATP + beta-D-fructose 6-phosphate = ADP + beta-D-fructose 2,6-bisphosphate (bifunctional enzyme comprises both 6-phosphofructo-2-kinase and fructose-2,6-bisphosphatase, EC 3.1.3.46, activities); Rattus norvegicus [Payne 2005]
- ATP + beta-D-fructose 6-phosphate = ADP + beta-D-fructose 2,6-bisphosphate (bifunctional enzyme comprises both 6-phosphofructo-2-kinase and fructose-2,6-bisphosphatase, EC 3.1.3.46, activities, residues K51, T52, D128, and K172 are key catalytic residues for the 6-phosphofructo-2-kinase activity); Trypanosoma brucei [Chevalier 2005]
- ATP + beta-D-fructose 6-phosphate = ADP + beta-D-fructose 2,6-bisphosphate (bifunctional protein: 6-phosphofructo-2-kinase/fructose 2,6-bisphosphatase, reverse reaction catalysed by fructose 2,6-bisphosphatase: 3.1.3.46); Solanum tuberosum, Rattus norvegicus, Bos taurus, Homo sapiens, Sparus aurata, Escherichia coli, Mus musculus, Arabidopsis thaliana [Draborg 1999, Sakurai 1996, Sakata 1991, Sakakibara 1997a, Sakakibara 1997b, El-Maghrabi 1982, Sakakibara 1984, Pilkis 1984, Kitajima 1984, Sakakibara 1985, Kountz 1986, Lively 1988, Kitamura 1989, Rider 1985, Sakata 1990, Kountz 1985, Rider 1992, Kitamura 1988, Ventura 1992, Lange 1993, Rider 1987a, Li 1993, García de Frutos 1994, Rider 1987b, Kurland 2000]
- ATP + beta-D-fructose 6-phosphate = ADP + beta-D-fructose 2,6-bisphosphate (bifunctional protein: 6-phosphofructo-2-kinase/fructose 2,6-bisphosphatase, reverse reaction catalysed by fructose 2,6-bisphosphatase: 3.1.3.46); further papers [Hasemann 1996, Watanabe 1996, Mizuguchi 1997, Tominaga 1997, Yuen 1999, Lee 2003, Sakakibara 1999, Harada 1997, Villadsen 2001, Zhu 2001, Garcia de Frutos 1995, Bruni 1999, Goldstein 2002]
- ATP + beta-D-fructose 6-phosphate = ADP + beta-D-fructose 2,6-bisphosphate (high 6-phosphofructo-2-kinase activity compared to the fructose 2,6-bisphosphatase); Rattus norvegicus, Homo sapiens [Sakurai 1996, Sakakibara 1997b]
- ATP + beta-D-fructose 6-phosphate = ADP + beta-D-fructose 2,6-bisphosphate (kinetic mechanism); Rattus norvegicus [Goldstein 2002]
- ATP + beta-D-fructose 6-phosphate = ADP + beta-D-fructose 2,6-bisphosphate (mechanism); Rattus norvegicus [Pilkis 1984, Yuen 1999]
- ATP + beta-D-fructose 6-phosphate = ADP + beta-D-fructose 2,6-bisphosphate (ordered bi bi mechanism, structural and functional roles of Cys-238 and Cys-295); Escherichia coli [Baez 2003]
- ATP + beta-D-fructose 6-phosphate = ADP + beta-D-fructose 2,6-bisphosphate (random mechanism); Homo sapiens [Lee 2003]

Natural substrates and products:
- Cys-295 is involved in allosteric regulation; Escherichia coli [Caniuguir 2005]
- PFKFB3 is activated by mitogenic inflammatory and hypoxic stimuli. PFKFB4 controls glycolytic flux to lactate and the nonoxidatibe pentose shunt, and is selectively required for the tumorigenic growth of ras-transformed cells; Homo sapiens [Chesney 2006]
- coordinate roles for glucokinase and PFK2 in the elevated hepatic glycolysis in fa/fa rats; Rattus norvegicus [Payne 2007]
- evolution of the bifunctional enzyme; Trypanosoma brucei [Chevalier 2005]
- it is unlikely that protein kinase Czeta is required for activation of 6-phosphofructo-2-kinase by insulin in heart; Homo sapiens [Mouton 2007]
- role of the enzyme in catalysis and regulation of glycolysis/gluconeogenesis and related enzymes, overview; Rattus norvegicus [Payne 2005]
- sterol regulatory element binding protein-1a binds to a sterol regulatory element box and transcriptionally activates Sparus aurata liver PFKFB1; Sparus aurata [Meton 2006]
- the bifunctional enzyme catalyzes the synthesis, 6-phosphofructo-2-kinase, and hydrolysis, fructose-2,6-bisphosphatase, of beta-D-fructose 2,6-bisphosphate, an activator of glycolysis and an inhibitor of gluconeogenesis; Homo sapiens [Manes 2005]
- the enzyme binds to glucokinase in the cytoplasm; Rattus norvegicus, Rattus norvegicus Wistar [Cullen 2014]
- the expression of the inducible PFK2/FBPase is selectively necessary for the control of glycolytic flux in cells transformed with ras; Mus musculus, Homo sapiens [Telang 2006]
- ATP + beta-D-fructose 6-phosphate -> ADP + beta-D-fructose 2,6-bisphosphate; Bos taurus, Solanum tuberosum, Homo sapiens, Sparus aurata, Arabidopsis thaliana, Gallus gallus, Escherichia coli, Rattus norvegicus, Trypanosoma brucei, Oryza sativa, Mus musculus, Xenopus laevis, Rattus norvegicus Sprague-Dawley, Rattus norvegicus Wistar, Mus musculus C57/BL6J [El-Maghrabi 1986, Draborg 1999, Sakakibara 1997b, García de Frutos 1994, Lee 2003, Sakakibara 1999, Villadsen 2001, Zhu 2001, Manes 2005, Baez 2003, Payne 2005, Chevalier 2005, Caniuguir 2005, Park 2007, Mukhtar 2008, Wang 2008, Baez 2008, Brooke 2014, Pegoraro 2013, Novellasdemunt 2013, Chesney 2014, Cullen 2014, Ros 2013, Klarer 2014, Yalcin 2014]
- ATP + beta-D-fructose 6-phosphate -> ADP + beta-D-fructose 2,6-bisphosphate; further papers [Li 2013, Clem 2013, Strohecker 2015, Wang 2013, Minchenko 2013, Langer 2019, Emini Veseli 2020, Bao 2020, Yi 2019]
- ATP + beta-D-fructose 6-phosphate -> ADP + beta-D-fructose 2,6-bisphosphate (PFKFB3 is a potent stimulator of glycolysis, up-regulated by inflammatory and hypoxic stimuli); Homo sapiens [Clem 2008]
- ATP + beta-D-fructose 6-phosphate -> ADP + beta-D-fructose 2,6-bisphosphate (PFKFB3 plays a crucial role in the progression of cancerous cells by enabling their glycolytic pathways even under severe hypoxic conditions); Homo sapiens [Kim 2006]
- ATP + beta-D-fructose 6-phosphate -> ADP + beta-D-fructose 2,6-bisphosphate (carbon-partitioning in Arabidopsis is regulated by fructose 6-phosphate, 2-kinase/fructose 2,6-bisphosphatase); Arabidopsis sp. [Lee 2006]
- ATP + beta-D-fructose 6-phosphate -> ADP + beta-D-fructose 2,6-bisphosphate (enzyme plays an important role in the regulation of hepatic carbohydrate metabolism); Spinacia oleracea, Rattus norvegicus [Walker 1987a, El-Maghrabi 1986]
- ATP + beta-D-fructose 6-phosphate -> ADP + beta-D-fructose 2,6-bisphosphate (enzyme plays an indirect yet key role in the regulation of glucose metabolism); Rattus norvegicus [Hasemann 1996, Yuen 1999, Sakakibara 1999, Harada 1997]
- ATP + beta-D-fructose 6-phosphate -> ADP + beta-D-fructose 2,6-bisphosphate (product: regulation of glycolysis); Homo sapiens [Yalcin 2009]
- ATP + beta-D-fructose 6-phosphate -> ADP + beta-D-fructose 2,6-bisphosphate (responsible for regulation of fructose 2,6-bisphosphate-concentration); Rattus norvegicus, Bos taurus, Columba sp. [Loiseau 1987, Sakurai 1996, Rider 1985, Rider 1987a, Hasemann 1996, Yuen 1999, Zhu 2001]
- ATP + beta-D-fructose 6-phosphate -> ADP + beta-D-fructose 2,6-bisphosphate (the inducible enzyme is an important regulator of glycolysis that may be responsible for sustaining the high glycolytic flux of rapidly proliferating leukemia cells); Homo sapiens [Chesney 1999]
- ATP + beta-D-fructose 6-phosphate <=> ADP + beta-D-fructose 2,6-bisphosphate; Homo sapiens [Yang 2019]
- ATP + beta-D-fructose 6-phosphate <=> ADP + beta-D-fructose 2,6-bisphosphate (responsible for regulation of fructose 2,6-bisphosphate-concentration); Spinacia oleracea [Markham 2002]

Substrates and products:
- allosteric bifunctional enzyme, not heart; Rattus norvegicus [El-Maghrabi 1986]
- also catalyses the degradation of fructose 2,6-bisphosphate (EC 3.1.3.46); Rattus norvegicus, Bos taurus, Canis lupus familiaris, Gallus gallus, Columba sp., Solanum tuberosum, Homo sapiens, Pelophylax lessonae, Sparus aurata, Mytilus galloprovincialis, Escherichia coli, Mus musculus, Arabidopsis thaliana [El-Maghrabi 1986, Van Schaftingen 1986, Draborg 1999, Sakurai 1996, Sakata 1991, Sakakibara 1997a, Sakakibara 1997b, Pyko 1993, El-Maghrabi 1982, Sakakibara 1984, Pilkis 1984, Kitajima 1984, Sakakibara 1985, Kountz 1986, Lively 1988, Kitamura 1989, Pilkis 1985, Rider 1985, Sakata 1990, Kountz 1985, Rider 1992, Kitamura 1988, Ventura 1992, Lange 1993, Rider 1987a]
- also catalyses the degradation of fructose 2,6-bisphosphate (EC 3.1.3.46); further papers [Li 1993, García de Frutos 1994, Vásquez-Illanes 1991, Rider 1987b, Kurland 2000, Hasemann 1996, Watanabe 1996, Mizuguchi 1997, Tominaga 1997, Yuen 1999, Lee 2003, Sakakibara 1999, Harada 1997, Villadsen 2001, Zhu 2001, Garcia de Frutos 1995, Bruni 1999, Goldstein 2002]
- expression analysis in different tumor specimens with high and low malignity grades, high expression of the PFKFB3 protein as an explanation for high glycolytic flux and lactate production in these tumors; Homo sapiens [Kessler 2008]
- isotope exchange between fructose 6-phosphate and fructose 2,6-bisphosphate in the absence of adenine nucleotides; Rattus norvegicus [Pilkis 1984]
- isotope exchange reaction between ATP and ADP in the absence of fructose 6-phosphate; Rattus norvegicus [Pilkis 1984, Kitajima 1984]
- mechanism of enzyme inhibition by ATP analyzed by structure determination; Escherichia coli [Cabrera 2008]
- recombinant human PFKFB4 kinase activity is 4.3-fold greater than its phosphatase activity; Homo sapiens [Chesney 2014]
- with discrete catalytic sites; Rattus norvegicus, Bos taurus, Columba sp. [Pilkis 1984, Kountz 1986, Rider 1987a]
- ADP + beta-D-fructose 2,6-bisphosphate <=> ATP + beta-D-fructose 6-phosphate (reverse reaction, at 50% the rate of forward reaction); Rattus norvegicus [Kitajima 1984]
- ATP + beta-D-fructose 6-phosphate -> ADP + beta-D-fructose 2,6-bisphosphate; Saccharomyces cerevisiae, Spinacia oleracea, Rattus norvegicus, Canis lupus familiaris, Homo sapiens, Pelophylax lessonae, Mytilus galloprovincialis, Ricinus communis, Helianthus tuberosus, Aspergillus niger, Bos taurus, Escherichia coli [Francois 1988, Walker 1987a, Kretschmer 1987, Loiseau 1987, El-Maghrabi 1986, Sakakibara 1997a, Pyko 1993, Kretschmer 1984, Laloux 1985, Martín-Sanz 1992, Van Schaftingen 1981b, Lange 1993, Vásquez-Illanes 1992, Bedri 1989, Vásquez-Illanes 1991, Larondelle 1986, Walker 1987b, Harmsen 1992, Yamashoji 1984, Aragón 1987, Bertrand 1999, Chesney 1999, Guixe 2000]
- ATP + beta-D-fructose 6-phosphate -> ADP + beta-D-fructose 2,6-bisphosphate (PFKFB3 is a potent stimulator of glycolysis, up-regulated by inflammatory and hypoxic stimuli, role in the progression of cancerous cells, antiproliferative effects during inhibitor incubation determined); Homo sapiens [Clem 2008]
- ATP + beta-D-fructose 6-phosphate -> ADP + beta-D-fructose 2,6-bisphosphate (activity determined spectrophotometrically by coupling the fructose-1,6-bisphosphate production to the oxidation of NADH); Escherichia coli [Baez 2008]
- ATP + beta-D-fructose 6-phosphate -> ADP + beta-D-fructose 2,6-bisphosphate (bifunctional enzyme catalyzes the forward and reverse reaction using different catalytic sites); Homo sapiens, Rattus norvegicus, Trypanosoma brucei [Manes 2005, Payne 2005, Chevalier 2005]
- ATP + beta-D-fructose 6-phosphate -> ADP + beta-D-fructose 2,6-bisphosphate (no substrates are diphosphate, glucose 6-phosphate); Rattus norvegicus [El-Maghrabi 1981]
- ATP + beta-D-fructose 6-phosphate -> ADP + beta-D-fructose 2,6-bisphosphate (not: 1-O-methyl-D-fructose 6-phosphate, alpha-/beta-methyl-D-fructofuranoside 6-phosphate, 2,5-anhydro-D-mannitol 6-phosphate, D-arabinose 5-phosphate); Rattus norvegicus [Pilkis 1985]
- ATP + beta-D-fructose 6-phosphate -> ADP + beta-D-fructose 2,6-bisphosphate (not: ribose 5-phosphate); Rattus norvegicus [El-Maghrabi 1981, Pilkis 1985]
- ATP + beta-D-fructose 6-phosphate -> ADP + beta-D-fructose 2,6-bisphosphate (phosphorylation of PFK-2 on Ser-32, inhibition of hepatic glucose metabolism); Rattus norvegicus [Mukhtar 2008]

References:
[Francois 1988] Francois, J.; Van Schaftingen, E.; Hers, H.G. Characterization of phosphofructokinase 2 and of enzymes involved in the degradation of fructose 2,6-bisphosphate in yeast (1988), Eur. J. Biochem., 171, 599-608.
[Walker 1987a] Walker, G.H.; Huber, S.C. ATP-dependent activation of a new form of spinach leaf 6-phosphofructo-2-kinase/fructose 2,6-bisphosphatase (1987), Arch. Biochem. Biophys., 258, 58-64.
[Kretschmer 1987] Kretschmer, M.; Schellenberger, W.; Otto, A.; Kessler, R.; Hofmann, E. Fructose-2,6-bisphosphatase and 6-phosphofructo-2-kinase are separable in yeast (1987), Biochem. J., 246, 755-759.
[Loiseau 1987] Loiseau, A.M.; Rider, M.H.; Hue, L. Purification and properties of 6-phosphofructo-2-kinase and fructose-2,6-bisphosphatase from rat hepatoma cells (1987), Biochem. Soc. Trans., 15, 384-385.
[El-Maghrabi 1986] El-Maghrabi, M.R.; Correia, J.J.; Heil, P.J.; Pate, T.M.; Cobb, C.E.; Pilkis, S.J. Tissue distribution, immunoreactivity, and physical properties of 6-phosphofructo-2-kinase/fructose-2,6-bisphosphatase (1986), Proc. Natl. Acad. Sci. USA, 83, 5005-5009.
[Van Schaftingen 1986] Van Schaftingen, E.; Hers, H.G. Purification and properties of phosphofructokinase 2/fructose 2,6-bisphosphatase from chicken liver and from pigeon muscle (1986), Eur. J. Biochem., 159, 359-365.
[Draborg 1999] Draborg, H.; Villadsen, D.; Nielsen, T.H. Cloning, characterization and expression of a bifunctional fructose-6-phosphate, 2-kinase/fructose-2,6-bisphosphatase from potato (1999), Plant Mol. Biol., 39, 709-720.
[Sakurai 1996] Sakurai, T.; Johnson, J.H.; Uyeda, K. Islet fructose 6-phosphate, 2-kinase: fructose 2,6-bisphosphatase: isozymic form, expression, and characterization (1996), Biochem. Biophys. Res. Commun., 218, 159-163.
[Sakata 1991] Sakata, J.; Uyeda, K. Characterization of two isozymic forms of heart fructose 6-phosphate, 2-kinase:fructose 2,6-bisphosphatase (1991), Biochem. Biophys. Res. Commun., 180, 470-474.
[Sakakibara 1997a] Sakakibara, R.; Uemura, M.; Hirata, T.; Okamura, N.; Kato, M. Human placental fructose-6-phosphate,2-kinase/fructose-2,6-bisphosphatase: its isozymic form, expression and characterization (1997), Biosci. Biotechnol. Biochem., 61, 1949-1952.
[Sakakibara 1997b] Sakakibara, R.; Kato, M.; Okamura, N.; Nakagawa, T.; Komada, Y.; Tominaga, N.; Shimojo, M.; Fukasawa, M. Characterization of a human placental fructose-6-phosphate,2-kinase fructose-2,6-bisphosphatase (1997), J. Biochem., 122, 122-128.
[Pyko 1993] Pyko, M.; Rider, M.H.; Hue, L.; Wegener, G. 6-Phosphofructo-2-kinase/fructose-2,6-bisphosphatase from frog skeletal muscle: purification, kinetics and immunological properties (1993), J. Comp. Physiol. B, 163, 89-98.
[El-Maghrabi 1981] El-Maghrabi, M.R.; Claus, T.H.; Pilkis, J.; Pilkis, S.J. Partial purification of a rat liver enzyme that catalyzes the formation of fructose 2,6-bisphosphate (1981), Biochem. Biophys. Res. Commun., 101, 1071-1077.
[El-Maghrabi 1982] El-Maghrabi, M.R.; Fox, E.; Pilkis, J.; Pilkis, S.J. Cyclic AMP-dependent phosphorylation of rat liver 6-phosphofructo 2-kinase, fructose 2,6-bisphosphatase (1982), Biochem. Biophys. Res. Commun., 106, 794-802.
[Kretschmer 1984] Kretschmer, M.; Hofmann, E. Inhibition of rat liver phosphofructokinase-2 by phosphoenolpyruvate and ADP (1984), Biochem. Biophys. Res. Commun., 124, 793-796.
[Sakakibara 1984] Sakakibara, R.; Kitajima, S.; Uyeda, K. Differences in kinetic properties of phospho and dephospho forms of fructose-6-phosphate, 2-kinase and fructose 2,6-bisphosphatase (1984), J. Biol. Chem., 259, 41-46.
[Pilkis 1984] Pilkis, S.J.; Regen, D.M.; Stewart, H.B.; Pilkis, J.; Pate, T.M.; El-Maghrabi, M.R. Evidence for two catalytic sites on 6-phosphofructo-2-kinase/fructose 2,6-bisphosphatase. Dynamics of substrate exchange and phosphoryl enzyme formation (1984), J. Biol. Chem., 259, 949-958.
[Kitajima 1984] Kitajima, S.; Sakakibara, R.; Uyeda, K. Kinetic studies of fructose 6-phosphate,2-kinase and fructose 2,6-bisphosphatase (1984), J. Biol. Chem., 259, 6896-6903.
[Laloux 1985] Laloux, M.; Van Schaftingen, E.; Francois, J.; Hers, H.G. Phosphate dependency of phosphofructokinase 2 (1985), Eur. J. Biochem., 148, 155-159.
[Sakakibara 1985] Sakakibara, R.; Tanaka, T.; Uyeda, K.; Richards, E.G.; Thomas, H. Studies of the structure of fructose-6-phosphate 2-kinase:fructose-2,6-bisphosphatase (1985), Biochemistry, 24, 6818-6824.
[Kountz 1986] Kountz, P.D.; McCain, R.W.; El-Maghrabi, M.R.; Pilkis, S.J. Hepatic 6-phosphofructo-2-kinase/fructose-2,6-biphosphatase: phosphate dependence and effects of other oxyanions (1986), Arch. Biochem. Biophys., 251, 110-113.
[Lively 1988] Lively, M.O.; El-Maghrabi, M.R.; Pilkis, J.; D'Angelo, G.; Colosia, A.D.; Ciavola, J.A.; Fraser, B.A.; Pilkis, S.J. Complete amino acid sequence of rat liver 6-phosphofructo-2-kinase/fructose-2,6-bisphosphatase (1988), J. Biol. Chem., 263, 839-849.
[Martín-Sanz 1992] Martín-Sanz, P.; Cascales, M.; Boscá, L. Characterization of 6-phosphofructo-2-kinase from foetal-rat liver (1992), Biochem. J., 281, 457-463.
[Van Schaftingen 1981b] Van Schaftingen, E.; Davies, D.R.; Hers, H.G. Inactivation of phosphofructokinase 2 by cyclic AMP - dependent protein kinase (1981), Biochem. Biophys. Res. Commun., 103, 362-368.
[Kitamura 1989] Kitamura, K.; Uyeda, K.; Kangawa, K.; Matsuo, H. Purification and characterization of rat skeletal muscle fructose-6-phosphate,2-kinase:fructose-2,6-bisphosphatase (1989), J. Biol. Chem., 264, 9799-9806.
[Pilkis 1985] Pilkis, S.J.; Pilkis, J.; El-Maghrabi, M.R.; Claus, T.H. The sugar phosphate specificity of rat hepatic 6-phosphofructo-2-kinase/fructose-2,6-bisphosphatase (1985), J. Biol. Chem., 260, 7551-7556.
[Rider 1985] Rider, M.H.; Foret, D.; Hue, L. Comparison of purified bovine heart and rat liver 6-phosphofructo-2-kinase. Evidence for distinct isoenzymes (1985), Biochem. J., 231, 193-196.
[Sakata 1990] Sakata, J.; Uyeda, K. Bovine heart fructose-6-phosphate 2-kinase/fructose-2,6-bisphosphatase: complete amino acid sequence and localization of phosphorylation sites (1990), Proc. Natl. Acad. Sci. USA, 87, 4951-4955.
[Kountz 1985] Kountz, P.D.; El-Maghrabi, M.R.; Pilkis, S.J. Isolation and characterization of 6-phosphofructo-2-kinase/fructose-2,6-bisphosphatase from bovine liver (1985), Arch. Biochem. Biophys., 238, 531-543.
[Rider 1992] Rider, M.H.; Vandamme, J.; Lebeau, E.; Vertommen, D.; Vidal, H.; Rousseau, G.G.; Vanderkerkhove, J.; Hue, L. The two forms of bovine heart 6-phosphofructo-2-kinase/fructose-2,6-bisphosphatase result from alternative splicing (1992), Biochem. J., 285, 405-411.
[Kitamura 1988] Kitamura, K.; Uyeda, K. Purification and characterization of myocardial fructose-6-phosphate,2-kinase and fructose-2,6-bisphosphatase [published erratum appears in J Biol Chem 1989 Jan 25;264(3):1901] (1988), J. Biol. Chem., 263, 9027-9033.
[Ventura 1992] Ventura, F.; Rosa, J.L.; Ambrosio, S.; Pilkis, S.J.; Bartrons, R. Bovine brain 6-phosphofructo-2-kinase/fructose-2,6-bisphosphatase. Evidence for a neural-specific isozyme (1992), J. Biol. Chem., 267, 17939-17943.
[Lange 1993] Lange, A.J.; Li, L.; Vargas, A.M.; Pilkis, S.J. Expression of human liver 6-phosphofructo-2-kinase/fructose-2,6-bisphosphatase in Escherichia coli. Role of N-2 proline in degradation of the protein (1993), J. Biol. Chem., 268, 8078-8084.
[Rider 1987a] Rider, M.H. Regulation of fructose-2,6-bisphosphate synthesis and breakdown in heart and skeletal muscle (1987), Biochem. Soc. Trans., 15, 988-991.
[Li 1993] Li, L.; Lange, A.J.; Pilkis, S.J. Isolation of a cDNA for chicken liver 6-phosphofructo-2-kinase/fructose-2,6-bisphosphatase [published erratum appears in Biochem Biophys Res Commun 1999 Jun 16;259(3):711] (1993), Biochem. Biophys. Res. Commun., 190, 397-405.
[García de Frutos 1994] García de Frutos, P.; Baanante, I.V. 6-Phosphofructo 2-kinase/fructose 2,6-bisphosphatase in liver of the teleost Sparus aurata (1994), Arch. Biochem. Biophys., 308, 461-468.
[Vásquez-Illanes 1992] Vásquez-Illanes, M.D.; Barcia, R.I.; Ibarguren, I.; Villamarin, J.; Ramos-Martinez, J.I. Regulation of fructose-2,6-bisphosphate content in mantle tissue of the sea mussel Mytilus galloprovincialis. I. purification and properties of 6-phosphofructo-2-kinase (1992), Mar. Biol., 112, 277-281.
[Bedri 1989] Bedri, A.; Kretschmer, M.; Schellenberger, W.; Hofmann, E. Kinetics of 6-phosphofructo-2-kinase from Saccharomyces cerevisiae: inhibition of the enzyme by ATP (1989), Biomed. Biochim. Acta, 48, 403-411.
[Vásquez-Illanes 1991] Vásquez-Illanes, M.D.; Ramos-Martinez, J.I. Phosphorylation-activated 6-phosphofructo-2-kinase from mantle tissue of marine mussels (1991), FEBS Lett., 295, 176-178.
[Larondelle 1986] Larondelle, Y.; Mertens, E.; Van Schaftingen, E.; Hers, H.G. Purification and properties of spinach leaf phosphofructokinase 2/fructose 2,6-bisphosphatase [published erratum appears in Eur J Biochem 1987 Feb 2;162(3):699] (1986), Eur. J. Biochem., 161, 351-357.
[Walker 1987b] Walker, G.H.; Huber, S.C. Spinach leaf 6-phosphofructo-2-kinase, isolation of a new enzyme form that undergoes ATP-dependent modification (1987), FEBS Lett., 213, 375-380.
[Harmsen 1992] Harmsen, H.J.M.; Kubicek-Pranz, E.M.; Röhr, M.; Visser, J.; Kubicek, C.P. Regulation of 6-phosphofructo-2-kinase from the citric-acid-accumulating fungus Aspergillus niger (1992), Appl. Microbiol. Biotechnol., 37, 784-788.
[Yamashoji 1984] Yamashoji, S.; Hess, B. Yeast 6-phosphpfructo-2-kinase (1984), FEBS Lett., 172, 51-54.
[Aragón 1987] Aragón, J.J.; Gómez, M.E.; Gancedo, C. Identification of two forms of 6-phosphofructo-2-kinase in yeast (1987), FEBS Lett., 226, 121-124.
[Rider 1987b] Rider, M.H.; Hue, L. Bifunctionality of muscle and heart 6-phosphofructo-2-kinase: skeletal muscle 6-phosphofructo-2-kinase catalyses fructose 2,6-bisphosphate hydrolysis whereas heart 6-phophofructo-2-kinase contains little fructose-2,6-bisphphophatase (1987), Biochem. Soc. Trans., 15, 379-380.
[Kurland 2000] Kurland, I.J.; Chapman, B.; El-Maghrabi, M.R. N- and C-termini modulate the effects of pH and phosphorylation on hepatic 6-phosphofructo-2-kinase/fructose-2,6-bisphosphatase (2000), Biochem. J., 347, 459-467.
[Hasemann 1996] Hasemann, C.A.; Istvan, E.S.; Uyeda, K.; Deisenhofer, J. The crystal structure of the bifunctional enzyme 6-phosphofructo-2-kinase/fructose-2,6-bisphosphatase reveals distinct domain homologies (1996), Structure, 4, 1017-1029.
[Watanabe 1996] Watanabe, F.; Jameson, D.M.; Uyeda, K. Enzymic and fluorescence studies of four single-tryptophan mutants of rat testis fructose 6-phosphate, 2-kinase:fructose 2,6-bisphosphatase (1996), Protein Sci., 5, 904-913.
[Mizuguchi 1997] Mizuguchi, H.; Cook, P.F.; Hasemann, C.A.; Uyeda, K. Chemical mechanism of the fructose-6-phosphate,2-kinase reaction from the pH dependence of kinetic parameters of site-directed mutants of active site basic residues (1997), Biochemistry, 36, 8775-8784.
[Tominaga 1997] Tominaga, N.; Tsujikawa, T.; Minami, Y.; Wu, R.F.; Watanabe, F.; Sakakibara, R.; Uyeda, K. Effect of replacement of the amino and the carboxyl termini of rat testis fructose 6-phosphate, 2-kinase:fructose 2,6-bisphosphatase with those of the liver and heart isozymes (1997), Arch. Biochem. Biophys., 347, 275-281.
[Yuen 1999] Yuen, M.H.; Wang, X.L.; Mizuguchi, H.; Uyeda, K.; Hasemann, C.A. A switch in the kinase domain of rat testis 6-phosphofructo-2-kinase/fructose-2,6-bisphosphatase (1999), Biochemistry, 38, 12333-12342.
[Lee 2003] Lee, Y.H.; Li, Y.; Uyeda, K.; Hasemann, C.A. Tissue-specific structure/function differentiation of the liver isoform of 6-phosphofructo-2-kinase/fructose-2,6-bisphosphatase (2003), J. Biol. Chem., 278, 523-530.
[Sakakibara 1999] Sakakibara, R.; Okudaira, T.; Fujiwara, K.; Kato, M.; Hirata, T.; Yamanaka, S.; Naito, M.; Fukasawa, M. Tissue distribution of placenta-type 6-phosphofructo-2-kinase/fructose-2,6-bisphosphatase (1999), Biochem. Biophys. Res. Commun., 257, 177-181.
[Harada 1997] Harada, Y.; Tominaga, N.; Watanabe, M.; Shimokawa, R.; Ishiguro, M.; Sakakibara, R. Inhibition of fructose-6-phosphate,2-kinase by N-bromoacetylethanolamine phosphate in vitro and in vivo (1997), J. Biochem., 121, 724-730.
[Villadsen 2001] Villadsen, D.; Nielsen, T.H. N-terminal truncation affects the kinetics and structure of fructose-6-phosphate 2-kinase/fructose-2,6-bisphosphatase from Arabidopsis thaliana (2001), Biochem. J., 359, 591-597.
[Zhu 2001] Zhu, Z.; Ling, S.; Yang, Q.H.; Li, L. Involvement of the chicken liver 6-phosphofructo-2-kinase/fructose-2,6-bisphosphatase sequence His444-Arg-Glu-Arg in modulation of the bisphosphatase activity by its kinase domain (2001), Biochem. J., 357, 513-520.
[Garcia de Frutos 1995] Garcia de Frutos, P.; Baanante, I.V. The muscle isoform of 6-phosphofructo 2-kinase/fructose 2,6-bisphosphatase of the teleost Sparus aurata: relationship with the liver isoform (1995), Arch. Biochem. Biophys., 321, 297-302.
[Bruni 1999] Bruni, P.; Vandoolaeghe, P.; Rousseau, G.G.; Hue, L.; Rider, M.H. Expression and regulation of 6-phosphofructo-2-kinase/fructose-2,6-bisphosphatase isozymes in white adipose tissue (1999), Eur. J. Biochem., 259, 756-761.
[Bertrand 1999] Bertrand, L.; Alessi, D.R.; Deprez, J.; Deak, M.; Viaene, E.; Rider, M.H.; Hue, L. Heart 6-phosphofructo-2-kinase activation by insulin results from Ser-466 and Ser-483 phosphorylation and requires 3-phosphoinositide-dependent kinase-1, but not protein kinase B (1999), J. Biol. Chem., 274, 30927-30933.
[Goldstein 2002] Goldstein, B.N.; Maevsky, A.A. Critical switch of the metabolic fluxes by phosphofructo-2-kinase:fructose-2,6-bisphosphatase. A kinetic model (2002), FEBS Lett., 532, 295-299.
[Markham 2002] Markham, J.E.; Kruger, N.J. Kinetic properties of bifunctional 6-phosphofructo-2-kinase/fructose-2,6-bisphosphatase from spinach leaves (2002), Eur. J. Biochem., 269, 1267-1277.
[Chesney 1999] Chesney, J.; Mitchell, R.; Benigni, F.; Bacher, M.; Spiegel, L.; Al-Abed, Y.; Han, J.H.; Metz, C.; Bucala, R. An inducible gene product for 6-phosphofructo-2-kinase with an AU-rich instability element: role in tumor cell glycolysis and the Warburg effect (1999), Proc. Natl. Acad. Sci. USA, 96, 3047-3052.
[Guixe 2000] Guixe, V. Chemical modification of SH groups of E. coli phosphofructokinase-2 induces subunit dissociation: monomers are inactive but preserve ligand binding properties (2000), Arch. Biochem. Biophys., 376, 313-319.
[Manes 2005] Manes, N.P.; El-Maghrabi, M.R. The kinase activity of human brain 6-phosphofructo-2-kinase/fructose-2,6-bisphosphatase is regulated via inhibition by phosphoenolpyruvate (2005), Arch. Biochem. Biophys., 438, 125-136.
[Baez 2003] Baez, M.; Rodriguez, P.H.; Babul, J.; Guixe, V. Structural and functional roles of Cys-238 and Cys-295 in Escherichia coli phosphofructokinase-2 (2003), Biochem. J., 376, 277-283.
[Payne 2005] Payne, V.A.; Arden, C.; Wu, C.; Lange, A.J.; Agius, L. Dual role of phosphofructokinase-2/fructose bisphosphatase-2 in regulating the compartmentation and expression of glucokinase in hepatocytes (2005), Diabetes, 54, 1949-1957.
[Chevalier 2005] Chevalier, N.; Bertrand, L.; Rider, M.H.; Opperdoes, F.R.; Rigden, D.J.; Michels, P.A. 6-Phosphofructo-2-kinase and fructose-2,6-bisphosphatase in Trypanosomatidae. Molecular characterization, database searches, modelling studies and evolutionary analysis (2005), FEBS J., 272, 3542-3560.
[Caniuguir 2005] Caniuguir, A.; Cabrera, R.; Baez, M.; Vasquez, C.C.; Babul, J.; Guixe, V. Role of Cys-295 on subunit interactions and allosteric regulation of phosphofructokinase-2 from Escherichia coli (2005), FEBS Lett., 579, 2313-2318.
[Kim 2006] Kim, S.G.; Manes, N.P.; El-Maghrabi, M.R.; Lee, Y.H. Crystal structure of the hypoxia-inducible form of 6-phosphofructo-2-kinase/fructose-2,6-bisphosphatase (PFKFB3): a possible new target for cancer therapy (2006), J. Biol. Chem., 281, 2939-2944.
[Payne 2007] Payne, V.A.; Arden, C.; Lange, A.J.; Agius, L. Contributions of glucokinase and phosphofructokinase-2/fructose bisphosphatase-2 to the elevated glycolysis in hepatocytes from Zucker fa/fa rats (2007), Am. J. Physiol. Regul. Integr. Comp. Physiol., 293, R618-R625.
[Mouton 2007] Mouton, V.; Vertommen, D.; Bertrand, L.; Hue, L.; Rider, M.H. Evaluation of the role of protein kinase Czeta in insulin-induced heat 6-phosphofructo-2-kinase activation (2007), Cell. Signal., 19, 52-61.
[Chesney 2006] Chesney, J. 6-Phosphofructo-2-kinase/fructose-2,6-bisphosphatase and tumor cell glycolysis (2006), Curr. Opin. Clin. Nutr. Metab. Care, 9, 535-539.
[Meton 2006] Meton, I.; Egea, M.; Anemaet, I.G.; Fernandez, F.; Baanante, I.V. : Sterol regulatory element binding protein-1a transactivates 6-phosphofructo-2-kinase/fructose-2,6-bisphosphatase gene promoter (2006), Endocrinology, 147, 3446-3456.
[Lee 2006] Lee, Y.H.; Lee, D.S.; Lim, J.M.; Yoon, J.M.; Bhoo, S.H.; Jeon, J.S.; Hahn, T.R. Carbon-partitioning in Arabidopsis is regulated by the fructose 6-phosphate, 2-kinase/fructose 2,6-bisphosphatase enzyme (2006), J. Plant Biol., 49, 70-79.
[Telang 2006] Telang, S.; Yalcin, A.; Clem, A.L.; Bucala, R.; Lane, A.N.; Eaton, J.W.; Chesney, J. Ras transformation requires metabolic control by 6-phosphofructo-2-kinase (2006), Oncogene, 25, 7225-7234.
[Kessler 2008] Kessler, R.; Bleichert, F.; Warnke, J.P.; Eschrich, K. 6-Phosphofructo-2-kinase/fructose-2,6-bisphosphatase (PFKFB3) is up-regulated in high-grade astrocytomas (2008), J. Neurooncol., 86, 257-264.
[Park 2007] Park, S.; Cho, M.; Bhoo, S.H.; Jeon, J.; Kwon, Y.; Hahn, T. Altered sucrose synthesis in rice plants with reduced activity of fructose-6-phosphate 2-kinase/fructose-2,6-bisphosphatase (2007), J. Plant Biol., 50, 38-43.
[Mukhtar 2008] Mukhtar, M.H.; Payne, V.A.; Arden, C.; Harbottle, A.; Khan, S.; Lange, A.J.; Agius, L. Inhibition of glucokinase translocation by AMP-activated protein kinase is associated with phosphorylation of both GKRP and 6-phosphofructo-2-kinase/fructose-2,6-bisphosphatase (2008), Am. J. Physiol. Regul. Integr. Comp. Physiol., 294, R766-R774.
[Wang 2008] Wang, Q.; Donthi, R.V.; Wang, J.; Lange, A.J.; Watson, L.J.; Jones, S.P.; Epstein, P.N. Cardiac phosphatase-deficient 6-phosphofructo-2-kinase/fructose-2,6-bisphosphatase increases glycolysis, hypertrophy, and myocyte resistance to hypoxia (2008), Am. J. Physiol. Heart Circ. Physiol., 294, H2889-H2897.
[Baez 2008] Baez, M.; Merino, F.; Astorga, G.; Babul, J. Uncoupling the MgATP-induced inhibition and aggregation of Escherichia coli phosphofructokinase-2 by C-terminal mutations (2008), FEBS Lett., 582, 1907-1912.
[Cabrera 2008] Cabrera, R.; Ambrosio, A.L.; Garratt, R.C.; Guixe, V.; Babul, J. Crystallographic Structure of Phosphofructokinase-2 from Escherichia coli in Complex with Two ATP Molecules. Implications for Substrate Inhibition (2008), J. Mol. Biol., 383, 588-602.
[Clem 2008] Clem, B.; Telang, S.; Clem, A.; Yalcin, A.; Meier, J.; Simmons, A.; Rasku, M.A.; Arumugam, S.; Dean, W.L.; Eaton, J.; Lane, A.; Trent, J.O.; Chesney, J. Small-molecule inhibition of 6-phosphofructo-2-kinase activity suppresses glycolytic flux and tumor growth (2008), Mol. Cancer Ther., 7, 110-120.
[Yalcin 2009] Yalcin, A.; Clem, B.F.; Simmons, A.; Lane, A.; Nelson, K.; Clem, A.L.; Brock, E.; Siow, D.; Wattenberg, B.; Telang, S.; Chesney, J. Nuclear targeting of 6-phosphofructo-2-kinase (PFKFB3) increases proliferation via cyclin-dependent kinases (2009), J. Biol. Chem., 284, 24223-24232.
[Brooke 2014] Brooke, D.G.; van Dam, E.M.; Watts, C.K.; Khoury, A.; Dziadek, M.A.; Brooks, H.; Graham, L.J.; Flanagan, J.U.; Denny, W.A. Targeting the Warburg Effect in cancer; relationships for 2-arylpyridazinones as inhibitors of the key glycolytic enzyme 6-phosphofructo-2-kinase/2,6-bisphosphatase 3 (PFKFB3) (2014), Bioorg. Med. Chem., 22, 1029-1039.
[Pegoraro 2013] Pegoraro, C.; Maczkowiak, F.; Monsoro-Burq, A.H. Pfkfb (6-phosphofructo-2-kinase/fructose-2,6-bisphosphatase) isoforms display a tissue-specific and dynamic expression during Xenopus laevis development (2013), Gene Expr. Patterns, 13, 203-211.
[Novellasdemunt 2013] Novellasdemunt, L.; Tato, I.; Navarro-Sabate, A.; Ruiz-Meana, M.; Mendez-Lucas, A.; Perales, J.C.; Garcia-Dorado, D.; Ventura, F.; Bartrons, R.; Rosa, J.L. Akt-dependent activation of the heart 6-phosphofructo-2-kinase/fructose-2,6-bisphosphatase (PFKFB2) isoenzyme by amino acids (2013), J. Biol. Chem., 288, 10640-10651.
[Chesney 2014] Chesney, J.; Clark, J.; Klarer, A.C.; Imbert-Fernandez, Y.; Lane, A.N.; Telang, S. Fructose-2,6-bisphosphate synthesis by 6-phosphofructo-2-kinase/fructose-2,6-bisphosphatase 4 (PFKFB4) is required for the glycolytic response to hypoxia and tumor growth (2014), Oncotarget, 5, 6670-6686.
[Cullen 2014] Cullen, K.S.; Al-Oanzi, Z.H.; OHarte, F.P.; Agius, L.; Arden, C. Glucagon induces translocation of glucokinase from the cytoplasm to the nucleus of hepatocytes by transfer between 6-phosphofructo 2-kinase/fructose 2,6-bisphosphatase-2 and the glucokinase regulatory protein (2014), Biochim. Biophys. Acta, 1843, 1123-1134.
[Ros 2013] Ros, S.; Schulze, A. Balancing glycolytic flux: the role of 6-phosphofructo-2-kinase/fructose 2,6-bisphosphatases in cancer metabolism (2013), Cancer Metab., 1, 8.
[Klarer 2014] Klarer, A.C.; ONeal, J.; Imbert-Fernandez, Y.; Clem, A.; Ellis, S.R.; Clark, J.; Clem, B.; Chesney, J.; Telang, S. Inhibition of 6-phosphofructo-2-kinase (PFKFB3) induces autophagy as a survival mechanism (2014), Cancer Metab., 2, 2.
[Yalcin 2014] Yalcin, A.; Clem, B.F.; Imbert-Fernandez, Y.; Ozcan, S.C.; Peker, S.; ONeal, J.; Klarer, A.C.; Clem, A.L.; Telang, S.; Chesney, J. 6-Phosphofructo-2-kinase (PFKFB3) promotes cell cycle progression and suppresses apoptosis via Cdk1-mediated phosphorylation of p27 (2014), Cell Death Dis., 5, e1337.
[Li 2013] Li, H.; Guo, X.; Xu, H.; Woo, S.; Halim, V.; Morgan, C.; Wu, C. A role for inducible 6-phosphofructo-2-kinase in the control of neuronal glycolysis (2013), J. Nutr. Biochem., 24, 1153-1158.
[Clem 2013] Clem, B.F.; ONeal, J.; Tapolsky, G.; Clem, A.L.; Imbert-Fernandez, Y.; Kerr, D.A.; Klarer, A.C.; Redman, R.; Miller, D.M.; Trent, J.O.; Telang, S.; Chesney, J. Targeting 6-phosphofructo-2-kinase (PFKFB3) as a therapeutic strategy against cancer (2013), Mol. Cancer Ther., 12, 1461-1470.
[Strohecker 2015] Strohecker, A.M.; Joshi, S.; Possemato, R.; Abraham, R.T.; Sabatini, D.M.; White, E. Identification of 6-phosphofructo-2-kinase/fructose-2,6-bisphosphatase as a novel autophagy regulator by high content shRNA screening (2015), Oncogene, 34, 5662-5676.
[Wang 2013] Wang, J.; Xu, J.; Wang, Q.; Brainard, R.E.; Watson, L.J.; Jones, S.P.; Epstein, P.N. Reduced cardiac fructose 2,6 bisphosphate increases hypertrophy and decreases glycolysis following aortic constriction (2013), PLoS ONE, 8, e53951.
[Minchenko 2013] Minchenko, D.; Lypova, N.; Harmash, Y.; Kulinich, A.; Marunych, R.; Karbovskyi, L.; Minchenko, O. Expression of genes encoded 6-phosphofructo-2-kinase/fructose-2,6-bisphosphatase and 6-phosphofructo-1-kinase in U87 glioma cells with ERN1 loss of function: hypoxic regulation (2013), Res. J. Pharm. Biol. Chem. Sci., 4, 28-42.
[Ros 2017] Ros, S.; Floeter, J.; Kaymak, I.; Da Costa, C.; Houddane, A.; Dubuis, S.; Griffiths, B.; Mitter, R.; Walz, S.; Blake, S.; Behrens, A.; Brindle, K.M.; Zamboni, N.; Rider, M.H.; Schulze, A. 6-Phosphofructo-2-kinase/fructose-2,6-biphosphatase 4 is essential for p53-null cancer cells (2017), Oncogene, 36, 3287-3299 .
[Langer 2019] Langer, S.; Hofmeister-Brix, A.; Waterstradt, R.; Baltrusch, S. 6-Phosphofructo-2-kinase/fructose-2,6-bisphosphatase and small chemical activators affect enzyme activity of activating glucokinase mutants by distinct mechanisms (2019), Biochem. Pharmacol., 168, 149-161 .
[Yang 2019] Yang, H.; Shu, Z.; Jiang, Y.; Mao, W.; Pang, L.; Redwood, A.; Jeter-Jones, S.L.; Jennings, N.B.; Ornelas, A.; Zhou, J.; Rodriguez-Aguayo, C.; Bartholomeusz, G.; Iles, L.R.; Zacharias, N.M.; Millward, S.W.; Lopez-Berestein, G.; Le, X.F.; Ahmed, A.A.; Piwnica-Worms, H.; Sood, A.K.; Bast, R.C.; Lu, Z. 6-Phosphofructo-2-kinase/fructose-2,6-biphosphatase-2 regulates TP53-dependent paclitaxel sensitivity in ovarian and breast cancers (2019), Clin. Cancer Res., 25, 5702-5716 .
[Emini Veseli 2020] Emini Veseli, B.; Perrotta, P.; Van Wielendaele, P.; Lambeir, A.M.; Abdali, A.; Bellosta, S.; Monaco, G.; Bultynck, G.; Martinet, W.; De Meyer, G.R.Y. Small molecule 3PO inhibits glycolysis but does not bind to 6-phosphofructo-2-kinase/fructose-2,6-bisphosphatase-3 (PFKFB3) (2020), FEBS Lett., 594, 3067-3075 .
[Bao 2020] Bao, J.; Wu, Y.; Wang, L.; Zhu, Y. The role of 6-phosphofructo-2-kinase/fructose-2,6-bisphosphatase-3 in esophageal squamous cell carcinoma (2020), Medicine (Baltimore), 99, e19626 .
[Yi 2019] Yi, M.; Ban, Y.; Tan, Y.; Xiong, W.; Li, G.; Xiang, B. 6-Phosphofructo-2-kinase/fructose-2,6-biphosphatase 3 and 4 A pair of valves for fine-tuning of glucose metabolism in human cancer (2019), Mol. Metab., 20, 1-13 .